Organism: Aliarcobacter butzleri (strain RM4018) (Arcobacter butzleri)

Sub-pathway: pyridoxal 5'-phosphate from pyridoxamine 5'-phosphate
Step 1 of 1: Pyridoxine/pyridoxamine 5'-phosphate oxidase, gene pdxH (Abu_1541), UniProt A8EV17, EC 1.4.3.5
  pyridoxamine 5'-phosphate + O2 + H2O = pyridoxal 5'-phosphate + H2O2 + NH4(+) [RHEA:15817]
  pyridoxine 5'-phosphate + O2 = pyridoxal 5'-phosphate + H2O2 [RHEA:15149]
  Cofactors: FMN
  Evidence for the pathway: by sequence model

Sub-pathway: pyridoxal 5'-phosphate from pyridoxine 5'-phosphate
Step 1 of 1: Pyridoxine/pyridoxamine 5'-phosphate oxidase, gene pdxH (Abu_1541), UniProt A8EV17, EC 1.4.3.5
  pyridoxamine 5'-phosphate + O2 + H2O = pyridoxal 5'-phosphate + H2O2 + NH4(+) [RHEA:15817]
  pyridoxine 5'-phosphate + O2 = pyridoxal 5'-phosphate + H2O2 [RHEA:15149]
  Cofactors: FMN
  Evidence for the pathway: by sequence model

Pathway: pyridoxal 5'-phosphate salvage (cofactor metabolism) in Aliarcobacter butzleri (strain RM4018) (Arcobacter butzleri).
